# HBO1-4.3 histone acetyltransferase complex
Organism: Homo sapiens
Complex Portal accession: CPX-720
Also called: ING4:KIAA0215:KAT7:MEAF6 complex; ING4:PHF16:KAT7:MEAF6 complex; ING4:JADE3:HBO1:MEAF6 complex; ING4:JADE3:HBOa:MEAF6 complex; ING4:JADE3:MYST2:MEAF6 complex; ING4:JADE3:KAT7:CENP-28 complex; ING4:JADE3:KAT7:EAF6 complex

Regulates chromatin modification and structure via histone acetylation. The HBO1 complex is a histone H4-specific acetyltransferase which targets H4K5/8/12 on chromatin and appears to be responsible for the bulk of histone H4 acetylation in vivo. It may also have a reduced activity toward histone H3. The p53 pathway appears to be a main target of the complex, at least in part through direct transcription regulation at the initiation site of p21/CDKN1A.

Properties: The JADE3 subunit acts as a scaffold protein for this complex and has two PHD-type zinc fingers which direct the acetylation of the H4 tail. There is no direct interaction between KAT7 and ING4. Both subunits are bound to JADE3 that acts as a bridge to connect them. MEAF6 binds JADE3, but requires the presence of ING4. The ING4 subunit has a PHD-type zinc finger that mediates binding to histone H3 methylated at lysine 4 (H3K4me3), which appears to stimulate the activity of this complex.

Gene Ontology: histone acetyltransferase activity (H4-K5 specific) (GO:0043995); histone acetyltransferase activity (H4-K8 specific) (GO:0043996); histone acetyltransferase activity (H4-K12 specific) (GO:0043997); regulation of DNA biosynthetic process (GO:2000278); H3 histone acetyltransferase activity (GO:0010484); nucleoplasm (GO:0005654); histone acetyltransferase complex (GO:0000123); regulation of cell cycle (GO:0051726); regulation of transcription, DNA-templated (GO:0006355); core promoter sequence-specific DNA binding (GO:0001046); regulation of cell growth (GO:0001558); DNA binding (GO:0003677)

Components:
zinc(2+) (CHEBI:29105)
KAT7 (Histone acetyltransferase KAT7, UniProt O95251)
JADE3 (Protein Jade-3, UniProt Q92613)
MEAF6 (Chromatin modification-related protein MEAF6, UniProt Q9HAF1)
ING4 (Inhibitor of growth protein 4, UniProt Q9UNL4)

EC: 2.3.1.48
Rhea reactions: RHEA:21992
Reactome: R-HSA-3321873
hu.MAP: huMAP3_08842.1, huMAP3_03602.1
Evidence: biological system reconstruction evidence based on inference from background scientific knowledge used in manual assertion (ECO:0005547)
References: PMID 16387653, PMID 22144582